# chlorophyll(ide) b reductase
EC 1.1.1.294
Class: Oxidoreductases > Acting on the CH-OH group of donors > With NAD+ or NADP+ as acceptor
Systematic name: 71-hydroxychlorophyllide-a:NAD(P)+ oxidoreductase
Also called: chlorophyll b reductase; Chl b reductase

## Reaction
71-hydroxychlorophyllide a + NAD(P)+ = chlorophyllide b + NAD(P)H + H+

## Reactions in KEGG
7(1)-Hydroxychlorophyll a + NAD+ <=> Chlorophyll b + NADH + H+ (R09069)
7(1)-Hydroxychlorophyll a + NADP+ <=> Chlorophyll b + NADPH + H+ (R09070)
7(1)-Hydroxychlorophyllide a + NAD+ <=> Chlorophyllide b + NADH + H+ (R08914)
7(1)-Hydroxychlorophyllide a + NADP+ <=> Chlorophyllide b + NADPH + H+ (R08915)

## Substrates
71-hydroxychlorophyllide a; NAD+; NADP+

## Products
chlorophyllide b; NADH; NADPH; H+

## Pathways
Porphyrin metabolism (map00860)
Metabolic pathways (map01100)
Biosynthesis of secondary metabolites (map01110)

## Comment
This enzyme carries out the first step in the conversion of chlorophyll b to chlorophyll a. It is involved in chlorophyll degradation, which occurs during leaf senescence [3] and it also forms part of the chlorophyll cycle, which interconverts chlorophyll a and b in response to changing light conditions [4,5].

## Orthologs
chlorophyll(ide) b reductase (NOL, NYC1, K13606): Arabidopsis NYC1, NOL

## History
EC 1.1.1.294 created 2007

## References
Scheumann V et al. Substrate specificity of chlorophyll(ide) b reductase in etioplasts of barley (Hordeum vulgare L.). Eur J Biochem 242:163-70 (1996) PMID:8954166
Scheumann V et al. Chlorophyll a formation in the chlorophyll b reductase reaction requires reduced ferredoxin. J Biol Chem 273:35102-8 (1998) PMID:9857045
Hortensteiner S. Chlorophyll degradation during senescence. Annu Rev Plant Biol 57:55-77 (2006) PMID:16669755
Ito H et al. Conversion of chlorophyll b to chlorophyll a via 7-hydroxymethyl chlorophyll. J Biol Chem 271:1475-9 (1996) PMID:8576141
Rudiger W. Biosynthesis of chlorophyll b and the chlorophyll cycle. Photosynth Res 74:187-93 (2002) PMID:16228557
